# KCNH8
Organism: Homo sapiens
Identifier: Q96L42
Protein name: Voltage-gated delayed rectifier potassium channel KCNH8

Regulation collected from pathway and interaction resources:
CREB1 (Cyclic AMP-responsive element-binding protein 1) activates KCNH8 [SPIKE; PMID 20864035]
Transcription factors without a cited paper, each regulates transcription of KCNH8: AR [JASPAR, RegNetwork, TRED, DoRothEA confidence C]; CEBPA, EGR1 [PAZAR, RegNetwork, TRED, DoRothEA confidence A]

Intercellular roles and location: ion channel, peripheral, transmembrane, transporter